MNXR164507: reaction in the MetaNetX namespace

Reaction: an [RNA]-3'-uridine-2',3'-cyclophosphate + H2O = an [RNA]-3'-uridine-3'-phosphate
Not balanced or not checked.

The same reaction in each source database:
- MetaCyc RXN-19937: an [RNA]-3'-uridine-2',3'-cyclophosphate + H2O => an [RNA]-3'-uridine-3'-phosphate + H+
- ModelSEED rxn46593: H2O + RNA-3-Uridine-23-Cyclophosphate = H+ + RNA-3prime-Uridine-3prime-P
